SOS2: pathway-derived functional interactions
Reactome functional interaction network. Organism: Homo sapiens.

- SOS2 acts on [catalysis] AKT1, AKT2, AKT3, KRAS, NRAS, PRKCE, PRKCG, PRKCI, PRKCQ, PRKD1, PRKD2, PRKD3, RAC1, RHOA, RHOB, RHOC, RRAS.
- SOS2 inhibits and is inhibited by (-) [inhibition] SPRY2.
- SOS2 is acted on by [catalysis] CXCL8, CXCR1, CXCR2, IL10RA, IL11RA, IL12RB1, IL12RB2, IL13RA1, IL13RA2, IL15, IL20RA, IL21, IL23A, IL2RA, IL2RB, IL3RA, IL4R, IL5RA, IL6ST.
- SOS2 is functionally linked, without direction, to [same complex, shared input] BLNK, BTK, ERBB2, ERBB4, FGFR1, FGFR2, FGFR3, FGFR4, FRS2, GAB1, GAB2, GAB3, GRAP2, LAT, LCP2, NCK1, NCK2, PIK3CB, PLCG1, PLCG2, PTK2, PTK2B, RASA1, RASAL2, ROBO1, SHC1, SHC3, SLIT2, STAT1, STAT4, STAT5A, STAT5B, STAT6.